CggR regulon
Staphylococcus epidermidis ATCC 12228, RegPrecise 3

Biological process: Glycolysis
Effector: Fructose-1,6-diphosphate
Regulator family: SorC
Regulator locus tag: SE0556
Regulog: CggR - Staphylococcaceae
Regulator type: Transcription factor
Regulation mode: repressor
Size: 6 genes in 1 operons
Method: comparative genomics reconstruction; positions are relative to the first gene's start codon

Regulated operons:
- cggR-gap-pgk-tpiA-pgm-eno. Site: TTTTGTCCCAGGTGGGACTTAA at -91 (score 6.7). Genes: cggR (SE0556): Transcriptional regulator of central glycolytic gene, SorC family; gap (SE0557): NAD-dependent glyceraldehyde-3-phosphate dehydrogenase (EC 1.2.1.12); pgk (SE0558): Phosphoglycerate kinase (EC 2.7.2.3); tpiA (SE0559): Triosephosphate isomerase (EC 5.3.1.1); pgm (SE0560): 2,3-bisphosphoglycerate-independent phosphoglycerate mutase (EC 5.4.2.1); eno (SE0561): Enolase (EC 4.2.1.11).
